# KRTAP1-5
Organism: Homo sapiens
Identifier: Q9BYS1
Protein name: Keratin-associated protein 1-5

Regulation collected from pathway and interaction resources:
AR (Androgen receptor) regulates transcription of KRTAP1-5 [HTRIdb; PMID 20610535]
Binding partners, no direction known: KRTAP4-11 [HINT, HuRI; PMID 36949045]; LCE1B [HuRI, IntAct; PMID 32296183]; LCE1D [HuRI, IntAct; PMID 27107012, 32296183]; LCE3A [HuRI, IntAct; PMID 32296183]; OTX1 [HuRI, IntAct; PMID 27107012, 32296183]

Intercellular roles and location: intracellular